# UDP-N-acetyl-D-galactosamine + GM3 <=> UDP + GM2
KEGG reaction R05939

Equation
UDP-N-acetyl-D-galactosamine + GM3 <=> UDP + GM2

Pathways
* Glycosphingolipid biosynthesis - ganglio series (map00604)
* Metabolic pathways (map01100)

Enzymes
* (N-acetylneuraminyl)-galactosylglucosylceramide N-acetylgalactosaminyltransferase (EC 2.4.1.92)

Orthologs
* (N-Acetylneuraminyl)-galactosylglucosylceramide N-acetylgalactosaminyltransferase (B4GALNT1, GALGT, K00725): human B4GALNT1

Comment
* Same as: R04584
